Pathway figure: Interaction of mTOR with other signaling pathways
Paper: PI3 K/AKT/mTOR pathway and its role in breast cancer stem cells. Kirti S. Prabhu, et al. Naunyn Schmiedebergs Arch Pharmacol. 2025 Jul 17;398(12). PMC12678495, F2
Candidate Homo sapiens genes, from OCR of the figure and alias matching: DEPTOR, EGFR, FAS, FADD, PTEN, PDK1, TSC2, TSC1, CDH1, CCND1, BAX, BID, XIAP

Caption: Interaction of mTOR with other signaling pathways. The phosphoinositide 3-kinase (PI3 K)/mTOR pathways react to external and intracellular signals and extensively interact to modulate one another. Growth factors bind to receptor tyrosine kinases (RTK), activating the PI3 K pathway through the regulation of a phosphorylation cascade. Activated PI3 K phosphorylates PIP2 to produce membrane-associated PIP3, subsequently activating AKT. The activation of mTORC1 and mTORC2 governs cell survival, proliferation, angiogenesis, and other related functions
